Fus: innate immunity interactions
Curated in InnateDB. Organism: Mus musculus.

- Complex of 291 interactors (physical association; G3bp1 rna, Mug1 rna, Sepsecs rna, Kif24 rna, Rtn3 rna, Tmem210 rna, Bpifb5 rna, Bcas1 rna, Mamld1 rna, 4933411K16Rik rna, Mfge8 rna, Tead3 rna, Cope rna, P4htm rna, Dnttip1 rna, Rab11fip2 rna, Dnajc10 rna, Src rna, Fbxo28 rna, Fstl4 rna, Mrpl15 rna, Zc3h10 rna, Mob3b rna, Mt4 rna, Bdkrb1 rna, Hmox1 rna, 6030452D12Rik rna, Ubr3 rna, Ikbke rna, Ctnna1 rna, Dcaf7 rna, Kndc1 rna, Camk1g rna, Dcaf5 rna, Hira rna, Ranbp2 rna, Kpnb1 rna, Mink1 rna, BC025446 rna, 1700019G17Rik rna, Ddx17 rna, Taar9 rna, Pgf rna, Mapk8ip2 rna, Rps2 rna, Slc25a4 rna, Chid1 rna, Slc25a1 rna, Pycrl rna, Tmprss3 rna, Gm6460 rna, Draxin rna, Tnxb rna, Fus rna, Rangap1 rna, Stk17b rna, Gtpbp6 rna, Fgfr4 rna, Miox rna, 2310061C15Rik rna, Tnrc6c rna, Nlrc5 rna, Epn1 rna, Dlst rna, Neu1 rna, Asb13 rna, Rere rna, Luc7l2 rna, Srsf1 rna, Ccnc rna, Ebf4 rna, Chd4 rna, Mknk2 rna, Hadh rna, Scarf2 rna, 2310036O22Rik rna, Acsf2 rna, Cxcr4 rna, Ddi2 rna, Mtch2 rna, Zfp692 rna, Ifngr2 rna, March6 rna, Rundc3a rna, Snhg3 rna, Kpna2 rna, Sox15 rna, BC005537 rna, Hdac10 rna, Pcsk7 rna, Npm3 rna, Pfkl rna, Gabarap rna, Serpina10 rna, Ddx51 rna, Sdk2 rna, Csnk1g2 rna, Pi4ka rna, Rnf115 rna, Sumo3 rna, Gnpat rna, Masp2 rna, Tbrg4 rna, Vamp2 rna, Sdf2l1 rna, Alg9 rna, Cth rna, Parvg rna, Tssk5 rna, Sh3rf1 rna, Zranb2 rna, Sec24c rna, Recql5 rna, Psmd6 rna, Parl rna, Rsl24d1 rna, Rnf5 rna, Mdn1 rna, Rab4b rna, Rexo1 rna, Thumpd3 rna, Atp13a2 rna, Pou2af1 rna, Timm23 rna, Chd3 rna, Tmbim6 rna, Ifrd2 rna, Srsf5 rna, Gnas rna, Smg5 rna, Hnrnpab rna, Mal rna, Pex19 rna, Srpr rna, Rnf4 rna, Olfr1163 rna, Traf2 rna, Bap1 rna, Aspa rna, Shisa5 rna, Acaca rna, Ddx50 rna, Olfr684 rna, Rbx1 rna, Coq6 rna, Dtnb rna, Eif4g1 rna, Morc2a rna, Opn5 rna, Anapc2 rna, Lrrc33 rna, Rabggtb rna, Pdia6 rna, Tcf3 rna, Glt8d1 rna, Wdr61 rna, Inhbb rna, Adnp2 rna, Ilf3 rna, Ubp1 rna, Ranbp3 rna, R3hdm1 rna, Mcm7 rna, Xrn2 rna, Hiat1 rna, Mcm4 rna, Pa2g4 rna, P2rx4 rna, Dand5 rna, Slc29a1 rna, Elovl1 rna, Ccna2 rna, Rbm38 rna, Dtymk rna, Appbp2 rna, ORF61 rna, Mef2d rna, Mkrn1 rna, Tkt rna, Ddx49 rna, Dgkz rna, Amy1 rna, Nat10 rna, Ankzf1 rna, Cabin1 rna, Ptp4a2 rna, Lactb2 rna, Pml rna, Imp3 rna, Polr2d rna, Bst2 rna, Emd rna, 2010204K13Rik rna, D4Wsu53e rna, Lrrc71 rna, Rcl1 rna, Arhgap23 rna, Ahcy rna, Bhlhe40 rna, Cyb5r1 rna, Bag3 rna, Ivns1abp rna, Lphn1 rna, Ak2 rna, Spcs3 rna, Tug1 rna, Nedd8 rna, B4galt1 rna, Pitpnm2 rna, 2410001C21Rik rna, Actc1 rna, Rasal1 rna, Rnf123 rna, TDPOZ1 rna, 1300001I01Rik rna, Xrcc6bp1 rna, Rer1 rna, Cyb5b rna, Pcnp rna, Stmn1 rna, Nup62 rna, Gna11 rna, Ncapd2 rna, Dpp7 rna, Vipas39 rna, Arfgap1 rna, Cd72 rna, Mll2 rna, Klhdc2 rna, Mll3 rna, Rmnd1 rna, 2810008D09Rik rna, Wdr77 rna, Slc35c2 rna, Tlk2 rna, Pdcd6 rna, Irf3 rna, Rgl2 rna, Rrnad1 rna, Clk1 rna, BC005624 rna, Zcchc17 rna, Fermt3 rna, Dync1li1 rna, Ing4 rna, Ace rna, Mettl22 rna, Tef rna, Dnaja3 rna, Pafah1b3 rna, Pdcd11 rna, Atp2a1 rna, Sall1 rna, Ctsa rna, Atg4d rna, Rbm6 rna, Slc25a12 rna, Psmb7 rna, Dctn2 rna, Ino80 rna, Chtop rna, Fbxl3 rna, Bmi1 rna, Csnk1d rna, Arl1 rna, Clcn4-2 rna, Tuba3a rna, Oxct1 rna, Trim25 rna, Tbc1d23 rna, Pnp rna, Mbtd1 rna, Trim11 rna, Akt3 rna, Kif1c rna, Prpsap1 rna, Smap2 rna, Larp1 rna, Olfr456 rna, Supt4h1 rna, Spata2 rna, Uhrf1bp1l rna, Sae1 rna). rna immunoprecipitation, B cell, spleen, PMID 23553835
- Sfpi1 interacts with Fus (physical association). anti bait coimmunoprecipitation, Friend erythroleukemia cell line, PMID 9478924
- Sfpi1 physically interacts with Fus (physical interaction). pull down, PMID 9478924